Organism: Homo sapiens
Source: UniProt keyword, keyword

Members (7):
1. BSG, CD209, CLEC17A, CLEC4M, COLEC10, COLEC11, MBL2

Category: Mannose-binding